Reactions recorded in BMDB (Bos taurus)

DG(14:1(9Z)/22:5(7Z,10Z,13Z,16Z,19Z)/0:0) + Clupanodonyl CoA => TG(14:1(9Z)/22:5(7Z,10Z,13Z,16Z,19Z)/22:5(7Z,10Z,13Z,16Z,19Z)) + Coenzyme A; enzyme: diacylglycerol o-acyltransferase 1
DG(15:0/15:0/0:0) + Palmityl-CoA => TG(15:0/15:0/16:0) + Coenzyme A; enzyme: diacylglycerol o-acyltransferase 1
DG(15:0/15:0/0:0) + Palmitoleyl CoA => TG(15:0/15:0/16:1(9Z)) + Coenzyme A; enzyme: diacylglycerol o-acyltransferase 1
DG(15:0/15:0/0:0) + Stearoyl-CoA => TG(15:0/15:0/18:0) + Coenzyme A; enzyme: diacylglycerol o-acyltransferase 1
DG(15:0/15:0/0:0) + Oleoyl-CoA => TG(15:0/15:0/18:1(9Z)) + Coenzyme A; enzyme: diacylglycerol o-acyltransferase 1
DG(15:0/15:0/0:0) + Gamma-linolenoyl-CoA => TG(15:0/15:0/18:3(6Z,9Z,12Z))[iso3] + Coenzyme A; enzyme: diacylglycerol o-acyltransferase 1
DG(15:0/15:0/0:0) + Eicosanoyl-CoA => TG(15:0/15:0/20:0) + Coenzyme A; enzyme: diacylglycerol o-acyltransferase 1
DG(15:0/15:0/0:0) + Gondoyl-CoA => TG(15:0/15:0/20:1(11Z))[iso3] + Coenzyme A; enzyme: diacylglycerol o-acyltransferase 1
DG(15:0/15:0/0:0) + 5Z,8Z,11Z,14Z-eicosatetraenonyl-CoA => TG(15:0/15:0/20:4(5Z,8Z,11Z,14Z))[iso3] + Coenzyme A; enzyme: diacylglycerol o-acyltransferase 1
DG(15:0/15:0/0:0) + Docosanoyl-CoA => TG(15:0/15:0/22:0) + Coenzyme A; enzyme: diacylglycerol o-acyltransferase 1
DG(15:0/15:0/0:0) + Erucoyl-CoA => TG(15:0/15:0/22:1(13Z)) + Coenzyme A; enzyme: diacylglycerol o-acyltransferase 1
DG(15:0/15:0/0:0) + Clupanodonyl CoA => TG(15:0/15:0/22:5(7Z,10Z,13Z,16Z,19Z))[iso3] + Coenzyme A; enzyme: diacylglycerol o-acyltransferase 1
DG(15:0/15:0/0:0) + Tetracosanoyl-CoA => TG(15:0/15:0/24:0) + Coenzyme A; enzyme: diacylglycerol o-acyltransferase 1
DG(15:0/16:0/0:0) + Palmityl-CoA => TG(15:0/16:0/16:0) + Coenzyme A; enzyme: diacylglycerol o-acyltransferase 1
DG(15:0/16:0/0:0) + Palmitoleyl CoA => TG(15:0/16:0/16:1(9Z)) + Coenzyme A; enzyme: diacylglycerol o-acyltransferase 1
DG(15:0/16:0/0:0) + Stearoyl-CoA => TG(15:0/16:0/18:0) + Coenzyme A; enzyme: diacylglycerol o-acyltransferase 1
DG(15:0/16:0/0:0) + Oleoyl-CoA => TG(15:0/16:0/18:1(9Z))[iso6] + Coenzyme A; enzyme: diacylglycerol o-acyltransferase 1
DG(15:0/16:0/0:0) + Gamma-linolenoyl-CoA => TG(15:0/16:0/18:3(6Z,9Z,12Z)) + Coenzyme A; enzyme: diacylglycerol o-acyltransferase 1
DG(15:0/16:0/0:0) + Eicosanoyl-CoA => TG(15:0/16:0/20:0) + Coenzyme A; enzyme: diacylglycerol o-acyltransferase 1
DG(15:0/16:0/0:0) + 5Z,8Z,11Z,14Z-eicosatetraenonyl-CoA => TG(15:0/16:0/20:4(5Z,8Z,11Z,14Z)) + Coenzyme A; enzyme: diacylglycerol o-acyltransferase 1
DG(15:0/16:0/0:0) + Docosanoyl-CoA => TG(15:0/16:0/22:0) + Coenzyme A; enzyme: diacylglycerol o-acyltransferase 1
DG(15:0/16:0/0:0) + Erucoyl-CoA => TG(15:0/16:0/22:1(13Z)) + Coenzyme A; enzyme: diacylglycerol o-acyltransferase 1
DG(15:0/16:0/0:0) + Clupanodonyl CoA => TG(15:0/16:0/22:5(7Z,10Z,13Z,16Z,19Z))[iso6] + Coenzyme A; enzyme: diacylglycerol o-acyltransferase 1
DG(15:0/16:0/0:0) + Tetracosanoyl-CoA => TG(15:0/16:0/24:0) + Coenzyme A; enzyme: diacylglycerol o-acyltransferase 1
DG(15:0/16:1(9Z)/0:0) + Palmitoleyl CoA => TG(15:0/16:1(9Z)/16:1(9Z)) + Coenzyme A; enzyme: diacylglycerol o-acyltransferase 1
DG(15:0/16:1(9Z)/0:0) + Stearoyl-CoA => TG(15:0/16:1(9Z)/18:0)[iso6] + Coenzyme A; enzyme: diacylglycerol o-acyltransferase 1
DG(15:0/16:1(9Z)/0:0) + Oleoyl-CoA => TG(15:0/16:1(9Z)/18:1(9Z))[iso6] + Coenzyme A; enzyme: diacylglycerol o-acyltransferase 1
DG(15:0/16:1(9Z)/0:0) + Gamma-linolenoyl-CoA => TG(15:0/16:1(9Z)/18:3(6Z,9Z,12Z)) + Coenzyme A; enzyme: diacylglycerol o-acyltransferase 1
DG(15:0/16:1(9Z)/0:0) + Gondoyl-CoA => TG(15:0/16:1(9Z)/20:1(11Z))[iso6] + Coenzyme A; enzyme: diacylglycerol o-acyltransferase 1
DG(15:0/16:1(9Z)/0:0) + 5Z,8Z,11Z,14Z-eicosatetraenonyl-CoA => TG(15:0/16:1(9Z)/20:4(5Z,8Z,11Z,14Z)) [iso6] + Coenzyme A; enzyme: diacylglycerol o-acyltransferase 1
DG(15:0/16:1(9Z)/0:0) + Docosanoyl-CoA => TG(15:0/16:1(9Z)/22:0) + Coenzyme A; enzyme: diacylglycerol o-acyltransferase 1
DG(15:0/16:1(9Z)/0:0) + Erucoyl-CoA => TG(15:0/16:1(9Z)/22:1(13Z)) + Coenzyme A; enzyme: diacylglycerol o-acyltransferase 1
DG(15:0/16:1(9Z)/0:0) + Clupanodonyl CoA => TG(15:0/16:1(9Z)/22:5(7Z,10Z,13Z,16Z,19Z))[iso6] + Coenzyme A; enzyme: diacylglycerol o-acyltransferase 1
DG(15:0/16:1(9Z)/0:0) + Tetracosanoyl-CoA => TG(15:0/16:1(9Z)/24:0) + Coenzyme A; enzyme: diacylglycerol o-acyltransferase 1
DG(15:0/18:0/0:0) + Stearoyl-CoA => TG(15:0/18:0/18:0) + Coenzyme A; enzyme: diacylglycerol o-acyltransferase 1
DG(15:0/18:0/0:0) + Gamma-linolenoyl-CoA => TG(15:0/18:0/18:3(6Z,9Z,12Z))[iso6] + Coenzyme A; enzyme: diacylglycerol o-acyltransferase 1
DG(15:0/18:0/0:0) + Eicosanoyl-CoA => TG(15:0/18:0/20:0) + Coenzyme A; enzyme: diacylglycerol o-acyltransferase 1
DG(15:0/18:0/0:0) + Gondoyl-CoA => TG(15:0/18:0/20:1(11Z)) + Coenzyme A; enzyme: diacylglycerol o-acyltransferase 1
DG(15:0/18:0/0:0) + 5Z,8Z,11Z,14Z-eicosatetraenonyl-CoA => TG(15:0/18:0/20:4(5Z,8Z,11Z,14Z))[iso6] + Coenzyme A; enzyme: diacylglycerol o-acyltransferase 1
DG(15:0/18:0/0:0) + Docosanoyl-CoA => TG(15:0/18:0/22:0) + Coenzyme A; enzyme: diacylglycerol o-acyltransferase 1
DG(15:0/18:0/0:0) + Erucoyl-CoA => TG(15:0/18:0/22:1(13Z)) + Coenzyme A; enzyme: diacylglycerol o-acyltransferase 1
DG(15:0/18:0/0:0) + Clupanodonyl CoA => TG(15:0/18:0/22:5(7Z,10Z,13Z,16Z,19Z)) + Coenzyme A; enzyme: diacylglycerol o-acyltransferase 1
DG(15:0/18:0/0:0) + Tetracosanoyl-CoA => TG(15:0/18:0/24:0) + Coenzyme A; enzyme: diacylglycerol o-acyltransferase 1
DG(15:0/18:1(11Z)/0:0) + Oleoyl-CoA => TG(15:0/18:1(11Z)/18:1(9Z)) + Coenzyme A; enzyme: diacylglycerol o-acyltransferase 1
DG(15:0/18:1(11Z)/0:0) + Gamma-linolenoyl-CoA => TG(15:0/18:1(11Z)/18:3(6Z,9Z,12Z)) + Coenzyme A; enzyme: diacylglycerol o-acyltransferase 1
DG(15:0/18:1(11Z)/0:0) + Eicosanoyl-CoA => TG(15:0/18:1(11Z)/20:0) + Coenzyme A; enzyme: diacylglycerol o-acyltransferase 1
DG(15:0/18:1(11Z)/0:0) + Gondoyl-CoA => TG(15:0/18:1(11Z)/20:1(11Z)) + Coenzyme A; enzyme: diacylglycerol o-acyltransferase 1
DG(15:0/18:1(11Z)/0:0) + 5Z,8Z,11Z,14Z-eicosatetraenonyl-CoA => TG(15:0/18:1(11Z)/20:4(5Z,8Z,11Z,14Z)) + Coenzyme A; enzyme: diacylglycerol o-acyltransferase 1
DG(15:0/18:1(11Z)/0:0) + Docosanoyl-CoA => TG(15:0/18:1(11Z)/22:0) + Coenzyme A; enzyme: diacylglycerol o-acyltransferase 1
DG(15:0/18:1(11Z)/0:0) + Erucoyl-CoA => TG(15:0/18:1(11Z)/22:1(13Z)) + Coenzyme A; enzyme: diacylglycerol o-acyltransferase 1
DG(15:0/18:1(11Z)/0:0) + Clupanodonyl CoA => TG(15:0/18:1(11Z)/22:5(7Z,10Z,13Z,16Z,19Z)) + Coenzyme A; enzyme: diacylglycerol o-acyltransferase 1
DG(15:0/18:1(11Z)/0:0) + Tetracosanoyl-CoA => TG(15:0/18:1(11Z)/24:0) + Coenzyme A; enzyme: diacylglycerol o-acyltransferase 1
DG(15:0/18:1(9Z)/0:0) + Oleoyl-CoA => TG(15:0/18:1(9Z)/18:1(9Z)) + Coenzyme A; enzyme: diacylglycerol o-acyltransferase 1
DG(15:0/18:1(9Z)/0:0) + Gamma-linolenoyl-CoA => TG(15:0/18:1(9Z)/18:3(6Z,9Z,12Z))[iso6] + Coenzyme A; enzyme: diacylglycerol o-acyltransferase 1
DG(15:0/18:1(9Z)/0:0) + Eicosanoyl-CoA => TG(15:0/18:1(9Z)/20:0) + Coenzyme A; enzyme: diacylglycerol o-acyltransferase 1
DG(15:0/18:1(9Z)/0:0) + Gondoyl-CoA => TG(15:0/18:1(9Z)/20:1(11Z)) + Coenzyme A; enzyme: diacylglycerol o-acyltransferase 1
DG(15:0/18:1(9Z)/0:0) + 5Z,8Z,11Z,14Z-eicosatetraenonyl-CoA => TG(15:0/18:1(9Z)/20:4(5Z,8Z,11Z,14Z))[iso6] + Coenzyme A; enzyme: diacylglycerol o-acyltransferase 1
DG(15:0/18:1(9Z)/0:0) + Docosanoyl-CoA => TG(15:0/18:1(9Z)/22:0) + Coenzyme A; enzyme: diacylglycerol o-acyltransferase 1
DG(15:0/18:1(9Z)/0:0) + Erucoyl-CoA => TG(15:0/18:1(9Z)/22:1(13Z)) + Coenzyme A; enzyme: diacylglycerol o-acyltransferase 1
DG(15:0/18:1(9Z)/0:0) + Clupanodonyl CoA => TG(15:0/18:1(9Z)/22:5(7Z,10Z,13Z,16Z,19Z))[iso6] + Coenzyme A; enzyme: diacylglycerol o-acyltransferase 1